lysine--pyruvate 6-transaminase
Rhea reaction RHEA:19393

Enzyme classification: EC 2.6.1.71, lysine--pyruvate 6-transaminase
Equation: L-lysine + pyruvate = (S)-2-amino-6-oxohexanoate + L-alanine
Left side:
- L-lysine [L-lysinium(1+)]: CHEBI:32551; formula C6H15N2O2, charge 1; SMILES [NH3+]CCCC[C@H]([NH3+])C(=O)[O-]
- pyruvate: CHEBI:15361; formula C3H3O3, charge -1; SMILES CC(=O)C(=O)[O-]
Right side:
- (S)-2-amino-6-oxohexanoate [L-allysine zwitterion]: CHEBI:58321; formula C6H11NO3, charge 0; SMILES [NH3+][C@@H](CCCC=O)C(=O)[O-]
- L-alanine [L-alanine zwitterion]: CHEBI:57972; formula C3H7NO2, charge 0; SMILES C[C@H]([NH3+])C(=O)[O-]
Reaction SMILES (left to right): [NH3+]CCCC[C@H]([NH3+])C(=O)[O-].CC(=O)C(=O)[O-]>>[H]C(=O)CCC[C@H]([NH3+])C(=O)[O-].C[C@H]([NH3+])C(=O)[O-]
Status: approved, chemically balanced.
Gene Ontology function: GO:0050065 L-lysine:pyruvate 6-transaminase activity
Cross-references: MetaCyc LYSINE--PYRUVATE-6-AMINOTRANSFERASE-RXN; KEGG R00453
Comment: Published in: Schmidt, H., Bode, R. and Birnbaum, D. A novel enzyme, L-lysine : pyruvate aminotransferase, catalyses the first step of lysine catabolism in Pichia guilliermondii. FEMS Microbiol. Lett. 49 (1988) 203–206.
